EC 3.5.99.1: riboflavinase (BRENDA)
Reaction: riboflavin + H2O = ribitol + lumichrome
Class: Hydrolases > Acting on carbon-nitrogen bonds, other than peptide bonds > In other compounds
KEGG pathways: Riboflavin metabolism

Protein:
- Devosia riboflavina [Yanagita 1995, Yang 1967, Yang 1971]

Natural substrates and products:
- riboflavin + H2O -> ribitol + lumichrome; Devosia riboflavina [Yanagita 1995, Yang 1967, Yang 1971]

Substrates and products:
- 2-hydroxyethylflavin + H2O -> ethanol + lumichrome; Devosia riboflavina [Yang 1967, Yang 1971]
- 3-hydroxypropylflavin + H2O -> propanol + lumichrome; Devosia riboflavina [Yang 1967, Yang 1971]
- 3-methylriboflavin + H2O -> 3-methylribitol + lumichrome; Devosia riboflavina [Yang 1967, Yang 1971]
- 4-hydroxybutylflavin + H2O -> butanol + lumichrome; Devosia riboflavina [Yang 1967, Yang 1971]
- 5-deoxyriboflavin + H2O -> deoxyribitol + lumichrome; Devosia riboflavina [Yanagita 1995]
- 5-hydroxypentylflavin + H2O -> pentanol + lumichrome; Devosia riboflavina [Yang 1967, Yang 1971]
- 6-hydroxyhexylflavin + H2O -> hexanol + lumichrome; Devosia riboflavina [Yang 1967, Yang 1971]
- alloflavin + H2O -> allose + lumichrome; Devosia riboflavina [Yang 1967, Yang 1971]
- araboflavin + H2O -> arabitol + lumichrome; Devosia riboflavina [Yang 1967, Yang 1971]
- D-dichlorosorboflavin + H2O -> 7,8-dichloro-10-hydroxybenzo[g]pteridine-2,4(3H,10H)-dione + rac-(2R,3R,4R,5S)-hexane-1,2,3,4,5,6-hexaol; Devosia riboflavina [Yanagita 1995, Yang 1967, Yang 1971]
- D-erythroflavin + H2O -> erythritol + lumichrome; Devosia riboflavina [Yang 1967, Yang 1971]
- D-galactoflavin + H2O -> D-galactitol + lumichrome; Devosia riboflavina [Yanagita 1995, Yang 1967, Yang 1971]
- D-isoriboflavin + H2O -> isoribitol + lumichrome; Devosia riboflavina [Yanagita 1995, Yang 1967, Yang 1971]
- D-lyxoflavin + H2O -> D-lyxitol + lumichrome; Devosia riboflavina [Yang 1967, Yang 1971]
- dichlororiboflavin + H2O -> dichlororibitol + lumichrome; Devosia riboflavina [Yang 1967, Yang 1971]
- DL-glyceroflavin + H2O -> glycerol + lumichrome; Devosia riboflavina [Yang 1967, Yang 1971]
- formylmethylflavin + H2O -> ?; Devosia riboflavina [Yang 1967, Yang 1971]
- L-deoxylyxoflavin + H2O -> L-deoxyxylitol + lumichrome; Devosia riboflavina [Yang 1967, Yang 1971]
- L-lyxoflavin + H2O -> L-lyxitol + lumichrome; Devosia riboflavina [Yanagita 1995, Yang 1967, Yang 1971]
- lumiflavin + H2O -> ?; Devosia riboflavina [Yang 1967, Yang 1971]
- riboflavin 5'-phosphate + H2O -> ribitol phosphate + lumichrome; Devosia riboflavina [Yanagita 1995]

Inhibitors (-):
- riboflavine; Devosia riboflavina [Yang 1971]
- riboflavine (substrate inhibition at concentrations about 0.05 M); Devosia riboflavina [Yanagita 1995]

pH optimum:
- 5.8-7 (broad optimum); Devosia riboflavina [Yanagita 1995]

Temperature optimum:
- 30 °C (assays at 30°C); Devosia riboflavina [Yang 1967]
- 32 °C (assays at 32°C); Devosia riboflavina [Yanagita 1995]

References:
[Yanagita 1995] Yanagita, T.; Foster, J.W. A bacterial riboflavin hydrolase (1995), J. Biol. Chem., 221, 593-607.
[Yang 1967] Yang, C.S.; McCormick, D.B. Substrate specificity of riboflavin hydrolase from Pseudomonas riboflavina (1967), Biochim. Biophys. Acta, 132, 511-513.
[Yang 1971] Yang, C.S.; McCormick, D.B. Riboflavin hydrolase (EC 3.5.99.1) from Pseudomonas riboflavina (1971), Methods Enzymol., 18, 571-573.